Relations of Homo sapiens EDC3 in PhosphoSitePlus, through Pathway Commons

EDC3 has its phosphorylation controlled by AKT1 [PMID 17494752, 18220336, 19276368, 19690332, 20051463, 20068231 and 19 more]; AKT2 [PMID 17494752, 18220336, 19276368, 19690332, 20051463, 20068231 and 19 more].